Pathway figure: This figure shows the apoptotic signaling cascades triggered by Rut in nerve cells
Paper: Molecular mechanisms of neuroprotective effect of rutin. Zhang Chunmei, et al. Front Pharmacol. 2025;16(NA). PMC12170582, F4
Candidate Homo sapiens genes, from OCR of the figure and alias matching: FAS, FASN, CASP1, CASP2, CASP4, CASP5, CASP6, CASP8, CASP9, CASP10, CASP12, CASP14, CASP3, CASP7, TP53, TP63, TP73, BAX, BAK1, BCL2, CHMP2A

Caption: This figure shows the apoptotic signaling cascades triggered by Rut in nerve cells. Rut initiates the extrinsic apoptotic pathway through interaction with the Fas receptor, culminating in Caspase-8 activation. In parallel, Rut stimulates the intrinsic mitochondrial pathway by upregulating the tumor suppressor protein P53, which subsequently enhances the expression of the pro-apoptotic proteins Bax and Bak. The subsequent activation of Bax and Bak facilitates the release of cytochrome C from the mitochondria, thereby activating the Caspase cascade involving Caspase-9 and Caspase-3. Additionally, Rut downregulates the anti-apoptotic proteins Bcl-2 and Bcl-XL, thereby potentiating the apoptotic response. The convergence of these pathways leads to Caspase-3 activation, which is pivotal in executing apoptosis
